Equation: a 5'-end (N(7)-methyl 5'-triphosphoguanosine)-(2'-O-methyladenosine) in mRNA + S-adenosyl-L-methionine = a 5'-end (N(7)-methyl 5'-triphosphoguanosine)-(N(6),2'-O-dimethyladenosine) in mRNA + S-adenosyl-L-homocysteine + H(+)
Left side:
- a 5'-end (N(7)-methyl 5'-triphosphoguanosine)-(2'-O-methyladenosine) in mRNA: GENERIC:11518; reactive part 5'-(N(7)-methyl 5'-triphosphoguanosine)-2'-O-methyladenosine residue (CHEBI:85958)
- S-adenosyl-L-methionine [S-adenosyl-L-methionine zwitterion]: CHEBI:59789; formula C15H23N6O5S, charge 1; SMILES C[S+](CC[C@H]([NH3+])C(=O)[O-])C[C@H]1O[C@@H](n2cnc3c(N)ncnc32)[C@H](O)[C@@H]1O
Right side:
- a 5'-end (N(7)-methyl 5'-triphosphoguanosine)-(N(6),2'-O-dimethyladenosine) in mRNA: GENERIC:11519; reactive part 5'-(N(7)-methyl 5'-triphosphoguanosine)-N(6),2'-O-dimethyladenosine residue (CHEBI:85959)
- S-adenosyl-L-homocysteine [S-adenosyl-L-homocysteine zwitterion]: CHEBI:57856; formula C14H20N6O5S, charge 0; SMILES Nc1ncnc2c1ncn2[C@@H]1O[C@H](CSCC[C@H]([NH3+])C(=O)[O-])[C@@H](O)[C@H]1O
- H(+) [hydron]: CHEBI:15378; formula H, charge 1; SMILES [H+]
Reaction SMILES (left to right): *O[C@H]1[C@@H](OC)[C@H](N2/C=N\C3=C2N=CN=C3N)O[C@@H]1COP(=O)([O-])OP(=O)([O-])OP(=O)([O-])OC[C@H]1O[C@@H](N2C=[N+](C)C3=C2N=C(N)NC3=O)[C@H](O)[C@@H]1O.C[S+](CC[C@H]([NH3+])C(=O)[O-])C[C@H]1O[C@@H](N2C=NC3=C2N=CN=C3N)[C@H](O)[C@@H]1O>>*O[C@H]1[C@@H](OC)[C@H](N2/C=N\C3=C2N=CN=C3NC)O[C@@H]1COP(=O)([O-])OP(=O)([O-])OP(=O)([O-])OC[C@H]1O[C@@H](N2C=[N+](C)C3=C2N=C(N)NC3=O)[C@H](O)[C@@H]1O.NC1=NC=NC2=C1N=CN2[C@@H]1O[C@H](CSCC[C@H]([NH3+])C(=O)[O-])[C@@H](O)[C@H]1O.[H+]
Status: approved, chemically balanced.

Enzymes curated in Swiss-Prot (3 proteins, 3 organisms):
- Danio rerio (Zebrafish) (Brachydanio rerio): pcif1 (A0A0R4IKJ1; physiological direction left-to-right; experimental; PMID:30467178)
- Homo sapiens (Human): PCIF1 (Q9H4Z3; physiological direction left-to-right; experimental; PMID:30467178, PMID:30487554, PMID:31279658, PMID:31279659, PMID:33428944)
- Mus musculus (Mouse): Pcif1 (P59114; by similarity)

Literature: PMID:670176, PMID:9409616, PMID:30467178

Enzyme classification: EC 2.1.1.62, mRNA (2'-O-methyladenosine-N(6)-)-methyltransferase
Gene Ontology function: GO:0016422 mRNA (2'-O-methyladenosine-N6-)-methyltransferase activity
Cross-references: MetaCyc 2.1.1.62-RXN; KEGG R03788
Rhea entry RHEA:22744.
